Caption: Integrated molecular network governing thermotolerance in vegetable crops. This schematic depicts the sophisticated multitiered regulatory network underlying heat stress (HS) adaptation in vegetable crops, centered on hierarchically organized HSFs. Key transcriptional cascades include HSF-WRKY-NAC modules—such as CaWRKY40-CabZIP63 mutual reinforcement, SlWRKY55-SlVQ11 activation of SlHsfA2, and CaNAC2c nuclear translocation activating CaHSFA5—alongside epigenetic control via chromatin remodelers (CaSWC4, CaCHR28) and histone modifiers (HAC1, CaPMT6) that deposit active marks (H2A.Z, H3K9ac) to rapidly induce effector genes (CaHSP24, CaBiP3). Post-transcriptional fine-tuning occurs through heat-responsive small RNAs (e.g. miR169 derepressing NF-YA, miR164a targeting NAM3-HSFA4b) and lncRNAs, while protein homeostasis is maintained by chaperone interactions (CaHSP70-2 stabilizing CaHDZ15/CaGAPC1), SUMOylation (SlSIZ1 enhancing HsfA1 activity), and ER-UPR pathways (bZIP28/60). Cross-talk with calcium signaling (CaM3), kinase networks (CPK28 targeting APX2; MAPKs as negative regulators), and hormone responses further integrates stress perception, collectively optimizing ROS scavenging, photosynthetic integrity, and cellular protection under HS
Paper: Molecular mechanisms and breeding strategies for heat tolerance in vegetable crops under global warming. Yanlong Li, et al. Hortic Res. 2026 Feb;13(2). PMC12936445, F2
Pathway figure: Integrated molecular network governing thermotolerance in vegetable crops
